N,N-dihydroxydihomomethionine (cpd24144) in ModelSEED biochemistry

formula C7H14NO4S, charge -1, mass 209.0; SMILES CSCCCC[C@@H](C(=O)[O-])N(O)O; InChIKey QUWOJKUKIVDGKY-LURJTMIESA-M

Synonyms: (2S)-2-(dihydroxyamino)-6-(methylsulfanyl)hexanoate; N,N-dihydroxy-L-dihomomethionine; N,N-dihydroxy-6-(methylsulfanyl)-L-norleucinate

MetaCyc CPD-14048; ChEBI 134665

Formed in:
- NADPH + O2 + H+ + N-hydroxydihomomethionine => H2O + NADP + N,N-dihydroxydihomomethionine (rxn23320, EC 1.14.13.-)
- O2 + Reduced flavin + N-hydroxydihomomethionine <=> H2O + H+ + Flavin + N,N-dihydroxydihomomethionine (rxn41841)
- O2 + N-hydroxydihomomethionine + reduced [NADPH--hemoprotein reductase] <=> H2O + H+ + N,N-dihydroxydihomomethionine + oxidized [NADPH--hemoprotein reductase] (rxn49699)
Consumed in:
- H+ + N,N-dihydroxydihomomethionine => H2O + CO2 + 5-Methylthiopentanaldoxime (rxn23321, EC 1.14.13.-)